MLKL
Organism: Homo sapiens
Modification: phosphorylation
Protein name: Mixed lineage kinase domain-like protein

Substrates and sites (the sources may list a subunit or partner of the modifying enzyme):
- CNR2: Ser352 [SIGNOR; PMID 10400664]